Text mining of the figure suggests these Homo sapiens genes: ATG7, MTOR, BCL2, ULK1, ATG12, LAMP1

Caption: Schematic pathway of different steps of autophagy. Autophagy is initiated by the nucleation of an isolation membrane or phagophore. Autophagy is subdivided into induction, elongation and maturation steps and the role of Atg proteins and Bcl2 anti-apoptotic proteins is shown in each step. Beclin1 and its interrelating associate, class III PI3-K, are required for autophagy induction. Bcl2 anti-apoptotic proteins (Bcl2/Bcl-XL) can attach to Beclin1 and inhibit autophagy. Class I PI3K can negatively control autophagy through mTOR. The initiated isolation membrane (phagophore) then elongates and closes on itself to form an autophagosome. During starvation, this process is initiated by the ULK1/2 complex, the activity of which is controlled by the mTORC1 complex. The Beclin1/hVps34/Atg14L complex, Atg9L1 and WIPI proteins (human orthologs of the yeast Atg18) contribute to the nucleation of the phagophore. Atg12 pathway and LC3 (Atg8) lipidation control the elongation and shape of autophagosomes. Atg12 is essential for the formation of autophagosomal precursors and membrane isolation. Atg7 activates Atg12; activated Atg12 is transferred to Atg10 and conjugated to Atg5 and, finally, a complex is formed with Atg16. The Atg12–Atg5–Atg16 complex is required for recruitment of LC3-II. After autophagosome formation, Atg4 cleaves LC3-II to generate LC3-I. Atg7 activates LC3-I and transfers it to Atg3. The remaining membrane-attached LC3-II is degraded by lysosomal proteases. Rab7, SNARES and ESCRT are involved in the intracellular trafficking along the endocytic pathway. LAMP-1/2 and ATPases are membrane constituents of the endolysosomal compartment. DRAM protein is a lysosomal membrane protein. The Beclin1-hVps34-UVRAG complex positively regulates the maturation of autophagosomes. When associated with the protein Rubicon, it down-regulates autophagosome maturation.
Paper: Interconnections between apoptotic, autophagic and necrotic pathways: implications for cancer therapy development. Mayur V Jain, et al. J Cell Mol Med. 2013 Jan;17(1):12-29. PMC3823134, F2
Pathway figure: Schematic pathway of different steps of autophagy
